Organism: Homo sapiens

Regulation collected from pathway and interaction resources:
HNF4A (Hepatocyte nuclear factor 4-alpha) acts on [this gene product] [SPIKE; PMID 8810289]
HNF4A (Hepatocyte nuclear factor 4-alpha) induces transcription of [this gene product] [DoRothEA-A, ExTRI, HOCOMOCO, PAZAR, TRRUST, DoRothEA confidence A; PMID 11752221, 1324931, 24318876, 8810289]
CEBPA (CCAAT/enhancer-binding protein alpha) induces transcription of [this gene product] [ExTRI, NTNU.Curated, PAZAR, DoRothEA confidence D; PMID 22355045]
HNF4G (Hepatocyte nuclear factor 4-gamma) induces transcription of [this gene product] [HOCOMOCO, JASPAR, TRRUST, DoRothEA confidence A; PMID 11752221]
Small molecules without a cited paper, each acts on [this gene product]: 123631, 126941, 135398738, 176870, 2179, 2478, 24821094, 2578, 2733335, 2733526, 3005573, 31703, 36462, 448537, 4493, 457193, 5743, 5746, 5865, 6253, 657181, 667490, 9931954 [CancerDrugsDB]
Binding partners, no direction known: [this gene product] [BioGRID, HINT, Lit-BM-17; PMID 16352597, 22308038, 25555909, 25781223, 27997172]

Intercellular roles and location: intracellular, receptor, transmembrane

Target: CYP2D6
Identifier: P10635
Protein name: Cytochrome P450 2D6